Protein: Cycs (cytochrome c, somatic)
Organism: Rattus norvegicus
Source: PhosphoSitePlus regulatory sites
Protein type: Apoptosis; Mitochondrial; Oxidoreductase; PHOSPHATASE; Protein phosphatase, Ser/Thr (non-receptor)
UniProt: P62898

Modified sites with a known effect (2):
- Y49 phosphorylation: GQAAGFSyTDANKNK | domain Cytochrom_C | function: molecular association, regulation; activity, inhibited | process: apoptosis, altered | note: Y48E mutation decreases CYCS redox potential; decreases affinity to cardiolipin | PMID 20586425
- T59 phosphorylation: ANKNKGItWGEDTLM | domain Cytochrom_C | function: protein conformation | process: apoptosis, inhibited | PMID 31676852
